methacrylaldehyde (part 24 of 27)
Homo sapiens, Comparative Toxicogenomics Database, MeSH C039175

- [Acrolein co-treated with methacrylaldehyde co-treated with alpha-pinene co-treated with Ozone] results in decreased expression of and results in increased oxidation of TIMM44 mRNA (PMID 32699268)
- [Air Pollutants results in increased abundance of [Acrolein co-treated with methacrylaldehyde co-treated with alpha-pinene co-treated with Ozone]] which results in decreased expression of and results in increased oxidation of TIMM44 mRNA (PMID 32699268)
- [Acrolein co-treated with methacrylaldehyde co-treated with alpha-pinene co-treated with Ozone] results in decreased expression of TIMM50 mRNA (PMID 32699268)
- [Air Pollutants results in increased abundance of [Acrolein co-treated with methacrylaldehyde co-treated with alpha-pinene co-treated with Ozone]] which results in decreased expression of TIMM50 mRNA (PMID 32699268)
- [Acrolein co-treated with methacrylaldehyde co-treated with alpha-pinene co-treated with Ozone] results in increased expression of TINF2 mRNA (PMID 32699268)
- [Air Pollutants results in increased abundance of [Acrolein co-treated with methacrylaldehyde co-treated with alpha-pinene co-treated with Ozone]] which results in increased expression of TINF2 mRNA (PMID 32699268)
- [Acrolein co-treated with methacrylaldehyde co-treated with alpha-pinene co-treated with Ozone] results in decreased expression of and results in increased oxidation of TJP2 mRNA (PMID 32699268)
- [Air Pollutants results in increased abundance of [Acrolein co-treated with methacrylaldehyde co-treated with alpha-pinene co-treated with Ozone]] which results in decreased expression of and results in increased oxidation of TJP2 mRNA (PMID 32699268)
- [Acrolein co-treated with methacrylaldehyde co-treated with alpha-pinene co-treated with Ozone] results in increased expression of TLE3 mRNA (PMID 32699268)
- [Air Pollutants results in increased abundance of [Acrolein co-treated with methacrylaldehyde co-treated with alpha-pinene co-treated with Ozone]] which results in increased expression of TLE3 mRNA (PMID 32699268)
- [Acrolein co-treated with methacrylaldehyde co-treated with alpha-pinene co-treated with Ozone] results in decreased expression of and results in increased oxidation of TLN2 mRNA (PMID 32699268)
- [Acrolein co-treated with methacrylaldehyde co-treated with Ozone] results in decreased expression of TLN2 mRNA (PMID 32845096)
- [Air Pollutants results in increased abundance of [Acrolein co-treated with methacrylaldehyde co-treated with alpha-pinene co-treated with Ozone]] which results in decreased expression of and results in increased oxidation of TLN2 mRNA (PMID 32699268)
- [Acrolein co-treated with methacrylaldehyde co-treated with alpha-pinene co-treated with Ozone] results in decreased expression of TLR4 mRNA (PMID 32699268)
- [Air Pollutants results in increased abundance of [Acrolein co-treated with methacrylaldehyde co-treated with alpha-pinene co-treated with Ozone]] which results in decreased expression of TLR4 mRNA (PMID 32699268)
- [Acrolein co-treated with methacrylaldehyde co-treated with alpha-pinene co-treated with Ozone] results in increased oxidation of TM7SF2 mRNA (PMID 32699268)
- [Air Pollutants results in increased abundance of [Acrolein co-treated with methacrylaldehyde co-treated with alpha-pinene co-treated with Ozone]] which results in increased oxidation of TM7SF2 mRNA (PMID 32699268)
- [Acrolein co-treated with methacrylaldehyde co-treated with alpha-pinene co-treated with Ozone] results in increased expression of and results in increased oxidation of TMBIM6 mRNA (PMID 32699268)
- [Air Pollutants results in increased abundance of [Acrolein co-treated with methacrylaldehyde co-treated with alpha-pinene co-treated with Ozone]] which results in increased expression of and results in increased oxidation of TMBIM6 mRNA (PMID 32699268)
- [Acrolein co-treated with methacrylaldehyde co-treated with alpha-pinene co-treated with Ozone] results in increased expression of TMC6 mRNA (PMID 32699268)
- [Air Pollutants results in increased abundance of [Acrolein co-treated with methacrylaldehyde co-treated with alpha-pinene co-treated with Ozone]] which results in increased expression of TMC6 mRNA (PMID 32699268)
- [Acrolein co-treated with methacrylaldehyde co-treated with alpha-pinene co-treated with Ozone] results in increased oxidation of TMED2 mRNA (PMID 32699268)
- [Acrolein co-treated with methacrylaldehyde co-treated with Ozone] results in increased oxidation of TMED2 mRNA (PMID 32845096)
- [Air Pollutants results in increased abundance of [Acrolein co-treated with methacrylaldehyde co-treated with alpha-pinene co-treated with Ozone]] which results in increased oxidation of TMED2 mRNA (PMID 32699268)
- [Acrolein co-treated with methacrylaldehyde co-treated with alpha-pinene co-treated with Ozone] results in increased expression of TMEM106C mRNA (PMID 32699268)
- [Air Pollutants results in increased abundance of [Acrolein co-treated with methacrylaldehyde co-treated with alpha-pinene co-treated with Ozone]] which results in increased expression of TMEM106C mRNA (PMID 32699268)
- [Acrolein co-treated with methacrylaldehyde co-treated with alpha-pinene co-treated with Ozone] results in increased oxidation of TMEM14B mRNA (PMID 32699268)
- [Air Pollutants results in increased abundance of [Acrolein co-treated with methacrylaldehyde co-treated with alpha-pinene co-treated with Ozone]] which results in increased oxidation of TMEM14B mRNA (PMID 32699268)
- [Acrolein co-treated with methacrylaldehyde co-treated with alpha-pinene co-treated with Ozone] results in increased oxidation of TMEM161A mRNA (PMID 32699268)
- [Air Pollutants results in increased abundance of [Acrolein co-treated with methacrylaldehyde co-treated with alpha-pinene co-treated with Ozone]] which results in increased oxidation of TMEM161A mRNA (PMID 32699268)
- [Acrolein co-treated with methacrylaldehyde co-treated with alpha-pinene co-treated with Ozone] results in increased expression of TMEM161B mRNA (PMID 32699268)
- [Air Pollutants results in increased abundance of [Acrolein co-treated with methacrylaldehyde co-treated with alpha-pinene co-treated with Ozone]] which results in increased expression of TMEM161B mRNA (PMID 32699268)
- [Acrolein co-treated with methacrylaldehyde co-treated with alpha-pinene co-treated with Ozone] results in increased oxidation of TMEM167A mRNA (PMID 32699268)
- [Air Pollutants results in increased abundance of [Acrolein co-treated with methacrylaldehyde co-treated with alpha-pinene co-treated with Ozone]] which results in increased oxidation of TMEM167A mRNA (PMID 32699268)
- [Acrolein co-treated with methacrylaldehyde co-treated with alpha-pinene co-treated with Ozone] results in decreased expression of TMEM209 mRNA (PMID 32699268)
- [Air Pollutants results in increased abundance of [Acrolein co-treated with methacrylaldehyde co-treated with alpha-pinene co-treated with Ozone]] which results in decreased expression of TMEM209 mRNA (PMID 32699268)
- [Acrolein co-treated with methacrylaldehyde co-treated with alpha-pinene co-treated with Ozone] results in increased oxidation of TMEM214 mRNA (PMID 32699268)
- [Acrolein co-treated with methacrylaldehyde co-treated with Ozone] results in increased oxidation of TMEM214 mRNA (PMID 32845096)
- [Air Pollutants results in increased abundance of [Acrolein co-treated with methacrylaldehyde co-treated with alpha-pinene co-treated with Ozone]] which results in increased oxidation of TMEM214 mRNA (PMID 32699268)
- [Acrolein co-treated with methacrylaldehyde co-treated with alpha-pinene co-treated with Ozone] results in decreased expression of TMEM230 mRNA (PMID 32699268)
- [Air Pollutants results in increased abundance of [Acrolein co-treated with methacrylaldehyde co-treated with alpha-pinene co-treated with Ozone]] which results in decreased expression of TMEM230 mRNA (PMID 32699268)
- [Acrolein co-treated with methacrylaldehyde co-treated with alpha-pinene co-treated with Ozone] results in increased oxidation of TMEM259 mRNA (PMID 32699268)
- [Air Pollutants results in increased abundance of [Acrolein co-treated with methacrylaldehyde co-treated with alpha-pinene co-treated with Ozone]] which results in increased oxidation of TMEM259 mRNA (PMID 32699268)
- [Acrolein co-treated with methacrylaldehyde co-treated with alpha-pinene co-treated with Ozone] results in increased oxidation of TMEM50B mRNA (PMID 32699268)
- [Air Pollutants results in increased abundance of [Acrolein co-treated with methacrylaldehyde co-treated with alpha-pinene co-treated with Ozone]] which results in increased oxidation of TMEM50B mRNA (PMID 32699268)
- [Acrolein co-treated with methacrylaldehyde co-treated with alpha-pinene co-treated with Ozone] results in increased oxidation of TMEM59 mRNA (PMID 32699268)
- [Air Pollutants results in increased abundance of [Acrolein co-treated with methacrylaldehyde co-treated with alpha-pinene co-treated with Ozone]] which results in increased oxidation of TMEM59 mRNA (PMID 32699268)
- [Acrolein co-treated with methacrylaldehyde co-treated with alpha-pinene co-treated with Ozone] results in increased oxidation of TMEM63B mRNA (PMID 32699268)
- [Air Pollutants results in increased abundance of [Acrolein co-treated with methacrylaldehyde co-treated with alpha-pinene co-treated with Ozone]] which results in increased oxidation of TMEM63B mRNA (PMID 32699268)
- [Acrolein co-treated with methacrylaldehyde co-treated with alpha-pinene co-treated with Ozone] results in increased oxidation of TMEM87B mRNA (PMID 32699268)
- [Air Pollutants results in increased abundance of [Acrolein co-treated with methacrylaldehyde co-treated with alpha-pinene co-treated with Ozone]] which results in increased oxidation of TMEM87B mRNA (PMID 32699268)
- [Acrolein co-treated with methacrylaldehyde co-treated with alpha-pinene co-treated with Ozone] results in increased oxidation of TNC mRNA (PMID 32699268)
- [Air Pollutants results in increased abundance of [Acrolein co-treated with methacrylaldehyde co-treated with alpha-pinene co-treated with Ozone]] which results in increased oxidation of TNC mRNA (PMID 32699268)
- [Acrolein co-treated with methacrylaldehyde co-treated with alpha-pinene co-treated with Ozone] results in increased oxidation of TNFAIP1 mRNA (PMID 32699268)
- [Air Pollutants results in increased abundance of [Acrolein co-treated with methacrylaldehyde co-treated with alpha-pinene co-treated with Ozone]] which results in increased oxidation of TNFAIP1 mRNA (PMID 32699268)
- [Acrolein co-treated with methacrylaldehyde co-treated with alpha-pinene co-treated with Ozone] results in increased oxidation of TNFAIP3 mRNA (PMID 32699268)
- [Air Pollutants results in increased abundance of [Acrolein co-treated with methacrylaldehyde co-treated with alpha-pinene co-treated with Ozone]] which results in increased oxidation of TNFAIP3 mRNA (PMID 32699268)
- [Acrolein co-treated with methacrylaldehyde co-treated with alpha-pinene co-treated with Ozone] results in increased oxidation of TNFAIP8 mRNA (PMID 32699268)
- [Air Pollutants results in increased abundance of [Acrolein co-treated with methacrylaldehyde co-treated with alpha-pinene co-treated with Ozone]] which results in increased oxidation of TNFAIP8 mRNA (PMID 32699268)
- [Acrolein co-treated with methacrylaldehyde co-treated with alpha-pinene co-treated with Ozone] results in increased oxidation of TNFRSF1A mRNA (PMID 32699268)
- [Air Pollutants results in increased abundance of [Acrolein co-treated with methacrylaldehyde co-treated with alpha-pinene co-treated with Ozone]] which results in increased oxidation of TNFRSF1A mRNA (PMID 32699268)
- [Acrolein co-treated with methacrylaldehyde co-treated with alpha-pinene co-treated with Ozone] results in increased expression of and results in increased oxidation of TNIP1 mRNA (PMID 32699268)
- [Acrolein co-treated with methacrylaldehyde co-treated with Ozone] results in increased oxidation of TNIP1 mRNA (PMID 32845096)
- [Air Pollutants results in increased abundance of [Acrolein co-treated with methacrylaldehyde co-treated with alpha-pinene co-treated with Ozone]] which results in increased expression of and results in increased oxidation of TNIP1 mRNA (PMID 32699268)
- [Acrolein co-treated with methacrylaldehyde co-treated with alpha-pinene co-treated with Ozone] results in increased oxidation of TNK2 mRNA (PMID 32699268)
- [Air Pollutants results in increased abundance of [Acrolein co-treated with methacrylaldehyde co-treated with alpha-pinene co-treated with Ozone]] which results in increased oxidation of TNK2 mRNA (PMID 32699268)
- [Acrolein co-treated with methacrylaldehyde co-treated with alpha-pinene co-treated with Ozone] results in increased expression of TNKS mRNA (PMID 32699268)
- [Acrolein co-treated with methacrylaldehyde co-treated with Ozone] results in increased expression of TNKS mRNA (PMID 32845096)
- [Air Pollutants results in increased abundance of [Acrolein co-treated with methacrylaldehyde co-treated with alpha-pinene co-treated with Ozone]] which results in increased expression of TNKS mRNA (PMID 32699268)
- [Acrolein co-treated with methacrylaldehyde co-treated with alpha-pinene co-treated with Ozone] results in increased oxidation of TNPO1 mRNA (PMID 32699268)
- [Air Pollutants results in increased abundance of [Acrolein co-treated with methacrylaldehyde co-treated with alpha-pinene co-treated with Ozone]] which results in increased oxidation of TNPO1 mRNA (PMID 32699268)
- [Acrolein co-treated with methacrylaldehyde co-treated with alpha-pinene co-treated with Ozone] results in decreased expression of TNRC18 mRNA (PMID 32699268)
- [Acrolein co-treated with methacrylaldehyde co-treated with Ozone] results in decreased expression of TNRC18 mRNA (PMID 32845096)
- [Air Pollutants results in increased abundance of [Acrolein co-treated with methacrylaldehyde co-treated with alpha-pinene co-treated with Ozone]] which results in decreased expression of TNRC18 mRNA (PMID 32699268)
- [Acrolein co-treated with methacrylaldehyde co-treated with alpha-pinene co-treated with Ozone] results in decreased expression of TNRC6B mRNA (PMID 32699268)
- [Air Pollutants results in increased abundance of [Acrolein co-treated with methacrylaldehyde co-treated with alpha-pinene co-treated with Ozone]] which results in decreased expression of TNRC6B mRNA (PMID 32699268)
- [Acrolein co-treated with methacrylaldehyde co-treated with Ozone] results in increased expression of TNS2 mRNA (PMID 32845096)
- [Acrolein co-treated with methacrylaldehyde co-treated with alpha-pinene co-treated with Ozone] results in increased expression of TNS3 mRNA (PMID 32699268)
- [Acrolein co-treated with methacrylaldehyde co-treated with Ozone] results in increased expression of TNS3 mRNA (PMID 32845096)
- [Air Pollutants results in increased abundance of [Acrolein co-treated with methacrylaldehyde co-treated with alpha-pinene co-treated with Ozone]] which results in increased expression of TNS3 mRNA (PMID 32699268)
- [Acrolein co-treated with methacrylaldehyde co-treated with alpha-pinene co-treated with Ozone] results in increased expression of TOGARAM1 mRNA (PMID 32699268)
- [Air Pollutants results in increased abundance of [Acrolein co-treated with methacrylaldehyde co-treated with alpha-pinene co-treated with Ozone]] which results in increased expression of TOGARAM1 mRNA (PMID 32699268)
- [Acrolein co-treated with methacrylaldehyde co-treated with Ozone] results in decreased expression of TOM1L1 mRNA (PMID 32845096)
- [Acrolein co-treated with methacrylaldehyde co-treated with alpha-pinene co-treated with Ozone] results in decreased expression of TOMM40L mRNA (PMID 32699268)
- [Air Pollutants results in increased abundance of [Acrolein co-treated with methacrylaldehyde co-treated with alpha-pinene co-treated with Ozone]] which results in decreased expression of TOMM40L mRNA (PMID 32699268)
- [Acrolein co-treated with methacrylaldehyde co-treated with alpha-pinene co-treated with Ozone] results in increased expression of TOP3A mRNA (PMID 32699268)
- [Acrolein co-treated with methacrylaldehyde co-treated with Ozone] results in increased expression of TOP3A mRNA (PMID 32845096)
- [Air Pollutants results in increased abundance of [Acrolein co-treated with methacrylaldehyde co-treated with alpha-pinene co-treated with Ozone]] which results in increased expression of TOP3A mRNA (PMID 32699268)
- [Acrolein co-treated with methacrylaldehyde co-treated with alpha-pinene co-treated with Ozone] results in increased oxidation of TOR1AIP1 mRNA (PMID 32699268)
- [Air Pollutants results in increased abundance of [Acrolein co-treated with methacrylaldehyde co-treated with alpha-pinene co-treated with Ozone]] which results in increased oxidation of TOR1AIP1 mRNA (PMID 32699268)
- [Acrolein co-treated with methacrylaldehyde co-treated with alpha-pinene co-treated with Ozone] results in decreased expression of TOR1AIP2 mRNA (PMID 32699268)
- [Air Pollutants results in increased abundance of [Acrolein co-treated with methacrylaldehyde co-treated with alpha-pinene co-treated with Ozone]] which results in decreased expression of TOR1AIP2 mRNA (PMID 32699268)
- [Acrolein co-treated with methacrylaldehyde co-treated with alpha-pinene co-treated with Ozone] results in decreased expression of TP53BP1 mRNA (PMID 32699268)
- [Air Pollutants results in increased abundance of [Acrolein co-treated with methacrylaldehyde co-treated with alpha-pinene co-treated with Ozone]] which results in decreased expression of TP53BP1 mRNA (PMID 32699268)
- [Acrolein co-treated with methacrylaldehyde co-treated with alpha-pinene co-treated with Ozone] results in increased oxidation of TPI1 mRNA (PMID 32699268)
- [Acrolein co-treated with methacrylaldehyde co-treated with Ozone] results in increased oxidation of TPI1 mRNA (PMID 32845096)
- [Air Pollutants results in increased abundance of [Acrolein co-treated with methacrylaldehyde co-treated with alpha-pinene co-treated with Ozone]] which results in increased oxidation of TPI1 mRNA (PMID 32699268)
- [Acrolein co-treated with methacrylaldehyde co-treated with alpha-pinene co-treated with Ozone] results in increased oxidation of TPM1 mRNA (PMID 32699268)
- [Air Pollutants results in increased abundance of [Acrolein co-treated with methacrylaldehyde co-treated with alpha-pinene co-treated with Ozone]] which results in increased oxidation of TPM1 mRNA (PMID 32699268)
- [Acrolein co-treated with methacrylaldehyde co-treated with alpha-pinene co-treated with Ozone] results in increased oxidation of TPM3 mRNA (PMID 32699268)
- [Air Pollutants results in increased abundance of [Acrolein co-treated with methacrylaldehyde co-treated with alpha-pinene co-treated with Ozone]] which results in increased oxidation of TPM3 mRNA (PMID 32699268)
- [Acrolein co-treated with methacrylaldehyde co-treated with alpha-pinene co-treated with Ozone] results in increased oxidation of TPM4 mRNA (PMID 32699268)
- [Air Pollutants results in increased abundance of [Acrolein co-treated with methacrylaldehyde co-treated with alpha-pinene co-treated with Ozone]] which results in increased oxidation of TPM4 mRNA (PMID 32699268)
- [Acrolein co-treated with methacrylaldehyde co-treated with alpha-pinene co-treated with Ozone] results in decreased expression of TPRA1 mRNA (PMID 32699268)
- [Air Pollutants results in increased abundance of [Acrolein co-treated with methacrylaldehyde co-treated with alpha-pinene co-treated with Ozone]] which results in decreased expression of TPRA1 mRNA (PMID 32699268)
- [Acrolein co-treated with methacrylaldehyde co-treated with alpha-pinene co-treated with Ozone] results in increased oxidation of TPRKB mRNA (PMID 32699268)
- [Air Pollutants results in increased abundance of [Acrolein co-treated with methacrylaldehyde co-treated with alpha-pinene co-treated with Ozone]] which results in increased oxidation of TPRKB mRNA (PMID 32699268)
- [Acrolein co-treated with methacrylaldehyde co-treated with alpha-pinene co-treated with Ozone] results in increased expression of TPT1 mRNA (PMID 32699268)
- [Air Pollutants results in increased abundance of [Acrolein co-treated with methacrylaldehyde co-treated with alpha-pinene co-treated with Ozone]] which results in increased expression of TPT1 mRNA (PMID 32699268)
- [Acrolein co-treated with methacrylaldehyde co-treated with alpha-pinene co-treated with Ozone] results in decreased expression of TRA2B mRNA (PMID 32699268)
- [Air Pollutants results in increased abundance of [Acrolein co-treated with methacrylaldehyde co-treated with alpha-pinene co-treated with Ozone]] which results in decreased expression of TRA2B mRNA (PMID 32699268)
- [Acrolein co-treated with methacrylaldehyde co-treated with alpha-pinene co-treated with Ozone] results in increased oxidation of TRAF3 mRNA (PMID 32699268)
- [Air Pollutants results in increased abundance of [Acrolein co-treated with methacrylaldehyde co-treated with alpha-pinene co-treated with Ozone]] which results in increased oxidation of TRAF3 mRNA (PMID 32699268)
- [Acrolein co-treated with methacrylaldehyde co-treated with alpha-pinene co-treated with Ozone] results in increased oxidation of TRAF3IP2 mRNA (PMID 32699268)
- [Air Pollutants results in increased abundance of [Acrolein co-treated with methacrylaldehyde co-treated with alpha-pinene co-treated with Ozone]] which results in increased oxidation of TRAF3IP2 mRNA (PMID 32699268)
- [Acrolein co-treated with methacrylaldehyde co-treated with alpha-pinene co-treated with Ozone] results in increased oxidation of TRAM1 mRNA (PMID 32699268)
- [Air Pollutants results in increased abundance of [Acrolein co-treated with methacrylaldehyde co-treated with alpha-pinene co-treated with Ozone]] which results in increased oxidation of TRAM1 mRNA (PMID 32699268)
- [Acrolein co-treated with methacrylaldehyde co-treated with alpha-pinene co-treated with Ozone] affects the expression of and affects the oxidation of TRANK1 mRNA (PMID 32699268)
- [Air Pollutants results in increased abundance of [Acrolein co-treated with methacrylaldehyde co-treated with alpha-pinene co-treated with Ozone]] which affects the expression of and affects the oxidation of TRANK1 mRNA (PMID 32699268)
- [Acrolein co-treated with methacrylaldehyde co-treated with alpha-pinene co-treated with Ozone] results in decreased expression of and results in increased oxidation of TRAP1 mRNA (PMID 32699268)
- [Acrolein co-treated with methacrylaldehyde co-treated with Ozone] results in decreased expression of TRAP1 mRNA (PMID 32845096)
- [Air Pollutants results in increased abundance of [Acrolein co-treated with methacrylaldehyde co-treated with alpha-pinene co-treated with Ozone]] which results in decreased expression of and results in increased oxidation of TRAP1 mRNA (PMID 32699268)
- [Acrolein co-treated with methacrylaldehyde co-treated with alpha-pinene co-treated with Ozone] results in increased oxidation of TRAPPC11 mRNA (PMID 32699268)
- [Air Pollutants results in increased abundance of [Acrolein co-treated with methacrylaldehyde co-treated with alpha-pinene co-treated with Ozone]] which results in increased oxidation of TRAPPC11 mRNA (PMID 32699268)
- [Acrolein co-treated with methacrylaldehyde co-treated with alpha-pinene co-treated with Ozone] results in decreased expression of TRIB1 mRNA (PMID 32699268)
- [Air Pollutants results in increased abundance of [Acrolein co-treated with methacrylaldehyde co-treated with alpha-pinene co-treated with Ozone]] which results in decreased expression of TRIB1 mRNA (PMID 32699268)
- [Acrolein co-treated with methacrylaldehyde co-treated with alpha-pinene co-treated with Ozone] results in decreased expression of TRIM11 mRNA (PMID 32699268)
- [Air Pollutants results in increased abundance of [Acrolein co-treated with methacrylaldehyde co-treated with alpha-pinene co-treated with Ozone]] which results in decreased expression of TRIM11 mRNA (PMID 32699268)
- [Acrolein co-treated with methacrylaldehyde co-treated with alpha-pinene co-treated with Ozone] results in decreased expression of TRIM25 mRNA (PMID 32699268)
- [Air Pollutants results in increased abundance of [Acrolein co-treated with methacrylaldehyde co-treated with alpha-pinene co-treated with Ozone]] which results in decreased expression of TRIM25 mRNA (PMID 32699268)
- [Acrolein co-treated with methacrylaldehyde co-treated with alpha-pinene co-treated with Ozone] results in decreased expression of and results in increased oxidation of TRIM39 mRNA (PMID 32699268)
- [Acrolein co-treated with methacrylaldehyde co-treated with Ozone] results in decreased expression of and results in increased oxidation of TRIM39 mRNA (PMID 32845096)
- [Air Pollutants results in increased abundance of [Acrolein co-treated with methacrylaldehyde co-treated with alpha-pinene co-treated with Ozone]] which results in decreased expression of and results in increased oxidation of TRIM39 mRNA (PMID 32699268)
- [Acrolein co-treated with methacrylaldehyde co-treated with alpha-pinene co-treated with Ozone] results in increased oxidation of TRIM5 mRNA (PMID 32699268)
- [Air Pollutants results in increased abundance of [Acrolein co-treated with methacrylaldehyde co-treated with alpha-pinene co-treated with Ozone]] which results in increased oxidation of TRIM5 mRNA (PMID 32699268)
- [Acrolein co-treated with methacrylaldehyde co-treated with alpha-pinene co-treated with Ozone] results in increased expression of and results in increased oxidation of TRIO mRNA (PMID 32699268)
- [Acrolein co-treated with methacrylaldehyde co-treated with Ozone] results in increased expression of and results in increased oxidation of TRIO mRNA (PMID 32845096)
- [Air Pollutants results in increased abundance of [Acrolein co-treated with methacrylaldehyde co-treated with alpha-pinene co-treated with Ozone]] which results in increased expression of and results in increased oxidation of TRIO mRNA (PMID 32699268)
- [Acrolein co-treated with methacrylaldehyde co-treated with alpha-pinene co-treated with Ozone] results in increased expression of TRIP13 mRNA (PMID 32699268)
- [Air Pollutants results in increased abundance of [Acrolein co-treated with methacrylaldehyde co-treated with alpha-pinene co-treated with Ozone]] which results in increased expression of TRIP13 mRNA (PMID 32699268)
- [Acrolein co-treated with methacrylaldehyde co-treated with alpha-pinene co-treated with Ozone] results in increased expression of TRIQK mRNA (PMID 32699268)
- [Air Pollutants results in increased abundance of [Acrolein co-treated with methacrylaldehyde co-treated with alpha-pinene co-treated with Ozone]] which results in increased expression of TRIQK mRNA (PMID 32699268)
- [Acrolein co-treated with methacrylaldehyde co-treated with Ozone] results in increased expression of TRMT10A mRNA (PMID 32845096)
- [Acrolein co-treated with methacrylaldehyde co-treated with alpha-pinene co-treated with Ozone] results in increased oxidation of TRMT6 mRNA (PMID 32699268)
- [Air Pollutants results in increased abundance of [Acrolein co-treated with methacrylaldehyde co-treated with alpha-pinene co-treated with Ozone]] which results in increased oxidation of TRMT6 mRNA (PMID 32699268)
- [Acrolein co-treated with methacrylaldehyde co-treated with alpha-pinene co-treated with Ozone] results in decreased expression of TRMU mRNA (PMID 32699268)
- [Air Pollutants results in increased abundance of [Acrolein co-treated with methacrylaldehyde co-treated with alpha-pinene co-treated with Ozone]] which results in decreased expression of TRMU mRNA (PMID 32699268)
- [Acrolein co-treated with methacrylaldehyde co-treated with alpha-pinene co-treated with Ozone] results in increased oxidation of TRPM7 mRNA (PMID 32699268)
- [Air Pollutants results in increased abundance of [Acrolein co-treated with methacrylaldehyde co-treated with alpha-pinene co-treated with Ozone]] which results in increased oxidation of TRPM7 mRNA (PMID 32699268)
- [Acrolein co-treated with methacrylaldehyde co-treated with alpha-pinene co-treated with Ozone] results in increased expression of TRPT1 mRNA (PMID 32699268)
- [Acrolein co-treated with methacrylaldehyde co-treated with Ozone] results in increased expression of TRPT1 mRNA (PMID 32845096)
- [Air Pollutants results in increased abundance of [Acrolein co-treated with methacrylaldehyde co-treated with alpha-pinene co-treated with Ozone]] which results in increased expression of TRPT1 mRNA (PMID 32699268)
- [Acrolein co-treated with methacrylaldehyde co-treated with alpha-pinene co-treated with Ozone] results in decreased expression of and results in increased oxidation of TRRAP mRNA (PMID 32699268)
- [Air Pollutants results in increased abundance of [Acrolein co-treated with methacrylaldehyde co-treated with alpha-pinene co-treated with Ozone]] which results in decreased expression of and results in increased oxidation of TRRAP mRNA (PMID 32699268)
- [Acrolein co-treated with methacrylaldehyde co-treated with alpha-pinene co-treated with Ozone] results in increased oxidation of TSC1 mRNA (PMID 32699268)
